Complex: ADRB2-SSTR5 complex
Species: Homo sapiens
Database: CORUM
Description: Human somatostatin receptor 5 (hSSTR5) and beta2-adrenergic receptor (beta2AR) exist as preformed heterodimers in the basal condition which is enhanced upon co-activation of both receptors. In contrast, the activation of individual receptors leads to the dissociation of heterodimers. Receptor coupling to adenylyl cyclase displayed predominant effect of beta2AR, however, somatostatin mediated inhibition of cAMP was enhanced upon blocking beta2AR. The results indicate hSSTR5 mediated significant activation of ERK1/2 and inhibition of phospho-p38. The phospho-NFAT level was enhanced in cotransfected cells indicating the blockade of calcineurin mediated dephosphorylation of NFAT upon receptor heterodimerization (PMID: 21838893).
Functions: G protein-coupled receptor signaling pathway; somatostatin signaling pathway; regulation of cAMP-mediated signaling; regulation of ERK1 and ERK2 cascade; adrenergic receptor signaling pathway
Cell line: HEK-293 cells
Purification: coimmunoprecipitation
Reference: PMID 21838893

Subunits (2):
- ADRB2 (adrenoceptor beta 2): Beta-2 adrenergic receptor
- SSTR5 (somatostatin receptor 5): Somatostatin receptor type 5
